Organism: Homo sapiens
Category: Metabolite Pathway / Metabolic

Compounds and other labels in the diagram:
Amino acids; Protein

Pathway: Ofranergene obadenovec Drug Metabolism (SMP0129716)